# Vadadustat (JAN/USAN/INN)
KEGG drug D11078
Also called: Vafseo (TN)

Properties:
* Formula: C14H11ClN2O4
* Exact mass: 306.0407
* Mol weight: 306.70

Efficacy:
* Anti-anemic, Prolyl hydroxylase inhibitor

Diseases:
* Anemia due to chronic kidney disease

Targets:
* EGLN (HPH)

Pathways of the targets:
* HIF-1 signaling pathway (hsa04066)

Classification:
* Anatomical Therapeutic Chemical (ATC) classification > B BLOOD AND BLOOD FORMING ORGANS > B03 ANTIANEMIC PREPARATIONS > B03X OTHER ANTIANEMIC PREPARATIONS > B03XA Other antianemic preparations > B03XA08 Vadadustat
* USP drug classification > Blood Products and Modifiers > Erythropoiesis Promoters > Hypoxia-Inducible Factor Prolyl Hydroxylase Inhibitors > Vadadustat
* Therapeutic category of drugs in Japan > 3  Agents affecting metabolism > 39  Other agents affecting metabolism > 399  Miscellaneous > 3999  Others
* Target-based classification of drugs > Enzymes > Oxidoreductases (EC1) > HIF hydroxylase > EGLN (HPH)
* New drug approvals in the USA [br08319.html] > New molecular entities and new therapeutic biological products
* New drug approvals in Europe [br08329.html] > European public assessment reports (EPAR) authorised medicine
* New drug approvals in Japan [br08318.html] > Drugs with new active ingredients
* New drug approvals in the USA, Europe and Japan [br08328.html] > Approval dates by FDA, EMA and PMDA

Comment:
* Treatment of anemia associated with chronic kidney disease (CKD)
* Therapeutic category: 3999
* ATC code: B03XA08
* Product: D11078<JP/US>

Cross-references:
* CAS: 1000025-07-9
* PubChem: 375581025
* PDB-CCD: A1Z[PDBj]
